A biochemical reaction

[Equation]
(+)-6a-Hydroxymaackiain + S-Adenosyl-L-methionine <=> Pisatin + S-Adenosyl-L-homocysteine

[Compounds]
- S-Adenosyl-L-methionine (C00019, C15H22N6O5S)
- S-Adenosyl-L-homocysteine (C00021, C14H20N6O5S)
- Pisatin (C10516, C17H14O6)
- (+)-6a-Hydroxymaackiain (C16230, C16H12O6)

[Substrate-product pairs]
- S-Adenosyl-L-methionine / S-Adenosyl-L-homocysteine (RC00003)
- Pisatin / (+)-6a-Hydroxymaackiain (RC00392)

[Pathways]
- Isoflavonoid biosynthesis (map00943)
- Biosynthesis of secondary metabolites (map01110)

Name of this reaction: S-adenosyl-L-methionine:(+)-6a-hydroxymaackiain 3-O-methyltransferase
KEGG reaction R07750

[Enzymes]
- (+)-6a-hydroxymaackiain 3-O-methyltransferase (EC 2.1.1.270)

[Orthologs]
- (+)-6a-hydroxymaackiain 3-O-methyltransferase (HMM, K21513)

[Cross-references]
- RHEA: 35474
